SynGO synapse annotation of Elavl1
GO-CAM causal activity model. Organism: Mus musculus.
Rationale: Immunofluorescence on primary cortical mouse neurons shows the presence of the HuR (ELAVL1) in dendrites. Fig. 4E supports the IF data by whole-cortical synaptoneurosome preparation.. Experimental description: C57BL/6 mice

Annotated activities:
1. activity of Elavl1 [cell fractionation, cell-based assay, confocal microscopy, immunodetection assay, qualitative western immunoblotting: PMID 26554012]
   occurs in: postsynapse (part of glutamatergic synapse (part of neocortex)) [PMID 26554012]

Gene products: Elavl1